Regulon: GATA19 regulon
Species: Arabidopsis thaliana
Database: AGRIS AtRegNet
Regulator gene: AT4G36620, GATA transcription factor 19

Targets (1):
- PAL4 (AT3G10340), phenylalanine ammonia-lyase 4: direct, PMID 25533953
